guanosine nucleotides degradation I

Organisms with evidence: Escherichia coli str. K-12 substr. MG1655, Homo sapiens, Saccharomyces cerevisiae S288C, Arabidopsis thaliana, Rattus norvegicus, Mus musculus
Source: MetaCyc

Identifier: PWY-6607
Pathway class: Guanosine Nucleotide Degradation
Part of: superpathway of guanosine nucleotides degradation (plants)
Expected taxonomic range: Embryophyta

Reaction steps:
1. GMP + H2O => guanosine + phosphate (EC 3.1.3.5; RXN-7609)
   enzyme: 5'-GMP-nucleotidase, gene not recorded (protein 5'-nucleotidase); activated by Mg2+, Cu2+; inhibited by Cd2+, Pb2+, phosphate, cyclic-GMP (competitive), cyclic-AMP (competitive), adenosine (noncompetitive)
   enzyme: guanosine-5'-phosphate phosphohydrolase [Escherichia coli], encoded by yrfG (b3399); cofactors: Mg2+; located in cytosol
   enzyme: GMP 5'-nucleotidase [Homo sapiens], encoded by NT5C2 (P49902)
   enzyme: 5'-GMP-nucleotidase [Saccharomyces cerevisiae], encoded by PHM8 (YER037W)
2. H+ + H2O + guanosine => ammonium + xanthosine (EC 3.5.4.15; GUANOSINE-DEAMINASE-RXN)
   enzyme: guanosine deaminase, gene not recorded; inhibited by Zn2+, Cu2+, Cd2+, p-chloromercuribenzoate, Pb2+
3. xanthosine + H2O => D-ribofuranose + xanthine (EC 3.2.2.1; RXN0-363)
   enzyme: xanthosine nucleosidase [Escherichia coli], encoded by rihC (b0030); located in cytosol
   enzyme: xanthosine nucleosidase, gene not recorded (protein purine nucleosidase)
   enzyme: xanthosine nucleosidase [Arabidopsis thaliana], encoded by NSH1 (At2g36310); located in cytosol
4. xanthine + NAD+ + H2O <=> urate + NADH + H+ (EC 1.17.1.4; RXN0-901)
   enzyme: xanthine dehydrogenase [Arabidopsis thaliana], encoded by XDH1 (At4g34890); inhibited by potassium cyanide, allopurinol, p-hydroxymercuribenzoate
   enzyme: xanthine dehydrogenase [Homo sapiens], encoded by XDH (P47989), XDH
   enzyme: xanthine:NAD+ oxidoreductase, gene not recorded (protein xanthine dehydrogenase subunit); cofactors: Se0, FAD, MoO2-molybdopterin cofactor, Fe3+
   enzyme: xanthine dehydrogenase [Rattus norvegicus], encoded by Xdh (P22985); cofactors: a [2Fe-2S] iron-sulfur cluster, MoO2-molybdopterin cofactor, FAD
   enzyme: xanthine dehydrogenase, gene not recorded; cofactors: FMN, Mo2+
   enzyme: xanthine dehydrogenase [Mus musculus], encoded by Xdh (Q00519)
   enzyme: xanthine dehydrogenase, gene not recorded (protein xanthine dehydrogenase α subunit + xanthine dehydrogenase β subunit + xanthine dehydrogenase γ subunit); cofactors: Se0, FAD, an iron-sulfur cluster, MoO2-molybdopterin cofactor; inhibited by hydrogen cyanide
   enzyme: xanthine dehydrogenase, gene not recorded
   enzyme: xanthine:NAD+ oxidoreductase [Escherichia coli], encoded by xdhA (b2866) + xdhB (b2867) + xdhC (b2868); cofactors: cytidylyl molybdenum cofactor

Genes (11): yrfG, NT5C2, PHM8, rihC, NSH1, XDH1, XDH, Xdh, xdhA, xdhB, xdhC
